Chlordiazepoxide
Saimiri, Comparative Toxicogenomics Database, MeSH D002707

Effects on cell and tissue processes:
- Chlordiazepoxide results in decreased regulation of blood pressure, in Cardiovascular System (PMID 4988497)
